Organism: Homo sapiens
Source: iTALK, functional category of intercellular communication

Members (496):
2, ADCYAP1, ADIPOQ, ADM, ADM2, AFDN, AGRP, AGT, AMELX, AMELY, AMH, ANGPT1, ANGPT2, ANGPT4, ANGPTL1, ANGPTL2, ANGPTL3, ANGPTL4, ANOS1, ANXA1, APLN, APOB, APOC3, APOD, APOE, AREG, ARTN, AVP, AZGP1, BCAN, BDNF, BMP10, BMP15, BMP2, BMP3, BMP4, BMP5, BMP6, BMP7, BMP8B, BTC, C1QTNF1, C1QTNF5, C4B, C6orf15, CALCA, CALCB, CALR, CCK, CCL1
CCL11, CCL13, CCL14, CCL15, CCL16, CCL17, CCL18, CCL19, CCL2, CCL20, CCL21, CCL22, CCL23, CCL24, CCL25, CCL26, CCL27, CCL28, CCL3, CCL3L1, CCL4, CCL5, CCL7, CCL8, CCN1, CCN2, CCN3, CD274, CD34, CD40LG, CD5L, CD70, CD80, CGA, CGB8, CGN, CHAD, CLCF1, CLEC11A, CNTN2, CNTN4, COL6A3, CORT, CP, CRH, CSF1, CSF2, CSF3, CSH1, CSH2
CSHL1, CTF1, CX3CL1, CXCL1, CXCL10, CXCL11, CXCL12, CXCL13, CXCL2, CXCL3, CXCL5, CXCL6, CXCL8, CXCL9, DCN, DEFB1, DEFB103B, DEFB4A, DHH, DKK1, DKK2, DLK1, DLK2, DLL1, DLL3, DLL4, DUSP18, EBI3, ECM1, EDA, EDIL3, EDN1, EDN2, EDN3, EFEMP1, EFEMP2, EFNA1, EFNA2, EFNA3, EFNA4, EFNA5, EFNB1, EFNB2, EFNB3, EGF, EGFL8, EPGN, EPO, EREG, FASLG
FBLN1, FBLN2, FCN2, FGF1, FGF10, FGF11, FGF12, FGF13, FGF14, FGF16, FGF17, FGF18, FGF19, FGF2, FGF20, FGF21, FGF22, FGF23, FGF3, FGF4, FGF5, FGF6, FGF7, FGF8, FGF9, FGL1, FLT3LG, FSHB, FST, GAL, GALP, GAS6, GAST, GCG, GDF10, GDF11, GDF2, GDF5, GDF6, GDF7, GDF9, GDNF, GH1, GH2, GHRH, GHRL, GIP, GNRH1, GNRH2, GPHA2
GPI, GREM1, GRP, GUCA2A, GUCA2B, HBEGF, HCRT, HGF, HLA-A, HLA-B, HLA-C, HLA-DRB1, HLA-E, HLA-G, HP, IAPP, ICAM1, ICAM2, ICAM3, ICAM4, ICAM5, ICOSLG, IFNA10, IFNA13, IFNA14, IFNA16, IFNA17, IFNA2, IFNA21, IFNA4, IFNA5, IFNA6, IFNA7, IFNA8, IFNB1, IFNG, IFNL1, IFNL2, IFNL3, IFNW1, IGF1, IGF2, IGFL1, IGFL2, IGFL3, IHH, IL10, IL11, IL12A, IL12B
IL13, IL15, IL16, IL17A, IL17B, IL17F, IL18, IL19, IL1A, IL1B, IL1F10, IL1RN, IL2, IL20, IL21, IL22, IL23A, IL24, IL25, IL26, IL27, IL3, IL31, IL34, IL4, IL5, IL6, IL7, IL9, INHA, INHBA, INHBB, INHBC, INHBE, INS, INSL3, INSL5, JAG1, JAG2, KISS1, KITLG, KNG1, L1CAM, LACRT, LAMA1, LAMA2, LAMA3, LAMA4, LAMA5, LAMB1
LAMB2, LAMB3, LAMC1, LAMC2, LAMC3, LEFTY2, LEP, LGALS3BP, LGALS9, LHB, LIF, LPA, LTA, LTB, LTBP3, LY6G5C, MDK, MEPE, MFAP2, MFGE8, MIA, MLN, MST1, MSTN, MYOC, NCR3LG1, NDP, NGF, NID1, NID2, NLGN1, NLGN2, NLGN3, NMB, NMS, NMU, NODAL, NPB, NPFF, NPNT, NPPA, NPPB, NPPC, NPS, NPVF, NPW, NPY, NRG1, NRG2, NRG3
NRG4, NRTN, NTF3, NTF4, NTN1, NTN3, NTN4, NTNG2, NTS, NXPH1, NXPH2, NXPH3, OBP2A, OLFM2, ORM1, OSM, OSTN, OXT, PCSK9, PDCD1LG2, PDGFA, PDGFB, PDGFC, PDGFD, PDYN, PENK, PF4, PGF, PI3, PIP, PLG, PMCH, PNOC, PODXL2, POMC, PPBP, PPY, PRL, PRLH, PRND, PROK1, PROK2, PSPN, PTH, PTH2, PTHLH, PTN, PYY, QRFP, RAET1E
RARRES2, RBP3, RELN, RGMA, RLN1, RLN2, RLN3, RPH3A, RSPO1, RSPO2, RSPO3, RSPO4, S100A8, S100A9, SAA1, SCGB1A1, SCGB3A1, SCGB3A2, SCT, SEMA3A, SEMA3B, SEMA3C, SEMA3D, SEMA3E, SEMA3F, SEMA3G, SEMA4B, SEMA5A, SEMA6D, SEMA7A, SFTPA1, SFTPD, SHH, SLIT1, SLIT2, SLIT3, SOST, SPON2, SPP1, SST, TAC1, TAC3, TAC4, TF, TG, TGFA, TGFB1, TGFB2, TGFB3, THBS1
THBS2, THPO, TNC, TNF, TNFSF10, TNFSF11, TNFSF12, TNFSF13, TNFSF13B, TNFSF14, TNFSF15, TNFSF18, TNFSF4, TNFSF8, TNFSF9, TRH, TSHB, TSLP, UCN, UCN2, UCN3, ULBP2, UTS2, UTS2B, VCAM1, VCAN, VEGFA, VEGFB, VEGFC, VEGFD, VIP, VTN, VWF, WNT1, WNT11, WNT16, WNT2, WNT3, WNT3A, WNT4, WNT5A, WNT7A, WNT7B, XCL1, XCL2, ZP3

Category: ligand